Glycerol degradation via glycerol kinase pathway in Nitrosomonas eutropha (strain DSM 101675 / C91 / Nm57)

Class: Polyol metabolism

Sub-pathway: sn-glycerol 3-phosphate from glycerol
Step 1 of 1: Glycerol kinase, gene glpK (Neut_2080), UniProt Q0AEC9, EC 2.7.1.30
  glycerol + ATP = sn-glycerol 3-phosphate + ADP + H(+) [RHEA:21644]
  Regulation: Inhibited by fructose 1,6-bisphosphate (FBP).
  Function: Key enzyme in the regulation of glycerol uptake and metabolism. Catalyzes the phosphorylation of glycerol to yield sn-glycerol 3-phosphate.
  Evidence for the pathway: by sequence model
